Kiselyov2009_InsulinReceptorModel (BioModels MODEL1112050000)

Publication: PMID 19225456

This a model from the article:
Harmonic oscillator model of the insulin and IGF1 receptors' allosteric binding and activation.
Kiselyov VV, Versteyhe S, Gauguin L, De Meyts P. Mol Syst Biol. 2009;5:243. 19225456 ,
Abstract:
The insulin and insulin-like growth factor 1 receptors activate overlapping signalling pathways that are critical for growth, metabolism, survival and longevity. Their mechanism of ligand binding and activation displays complex allosteric properties, which no mathematical model has been able to account for. Modelling these receptors' binding and activation in terms of interactions between the molecular components is problematical due to many unknown biochemical and structural details. Moreover, substantial combinatorial complexity originating from multivalent ligand binding further complicates the problem. On the basis of the available structural and biochemical information, we develop a physically plausible model of the receptor binding and activation, which is based on the concept of a harmonic oscillator. Modelling a network of interactions among all possible receptor intermediaries arising in the context of the model (35, for the insulin receptor) accurately reproduces for the first time all the kinetic properties of the receptor, and provides unique and robust estimates of the kinetic parameters. The harmonic oscillator model may be adaptable for many other dimeric/dimerizing receptor tyrosine kinases, cytokine receptors and G-protein-coupled receptors where ligand crosslinking occurs.

Compartments: cell (size 1)

Species
- monomeric insulin: symbol im; initial 0; fixed
- dimeric insulin : symbol id; initial 0; fixed
- total insulin: symbol itot; initial 1e-12; fixed
- r0: initial 1; fixed
- r1: initial 0; fixed
- r2: initial 0; fixed
- r3: initial 0; fixed
- r4: initial 0; fixed
- r1x2: initial 0; fixed
- r14: initial 0; fixed
- r13: initial 0; fixed
- r23: initial 0; fixed
- r24: initial 0; fixed
- r3x4: initial 0; fixed
- r1x23: initial 0; fixed
- r1x24: initial 0; fixed
- r13x4: initial 0; fixed
- r23x4: initial 0; fixed
- r1x24d: initial 0; fixed
- r2d3x4: initial 0; fixed
- r1x234: initial 0; fixed
- r123x4: initial 0; fixed
- r0cyt: initial 0; fixed
- iend: initial 0; fixed
- r1x2h: initial 0; fixed
- r1h: initial 0; fixed
- r2h: initial 0; fixed
- r1x2h3: initial 0; fixed
- r1x2h4: initial 0; fixed
- r1x2h4d: initial 0; fixed
- r1x2h34: initial 0; fixed
- r1h4: initial 0; fixed
- r2h4: initial 0; fixed
- r2h3: initial 0; fixed
- r1h3: initial 0; fixed
- r1h3x4: initial 0; fixed
- r2h3x4: initial 0; fixed
- r1h23x4: initial 0; fixed
- r12h3x4: initial 0; fixed
- r2hd3x4: initial 0; fixed
- total hot insulin: symbol ihottot; initial 100

Rules and equations
- id = (4 * itot + KD - (KD^2 + 8 * itot * KD)^(1 / 2)) / 8
- im = itot - 2 * id
- d(r0)/dt = (-a1) * r0 * im + d1 * r1 - a2 * r0 * im + d2 * r4 - a1 * r0 * im + d1 * r3 - a2 * r0 * im + d2 * r2 + kexo * r0cyt
- d(r1)/dt = (-kcr) * r1 + d2 * r1x2 - a1 * r1 * im + d1 * r13 - a2 * r1 * im + d2 * r14 - d1 * r1 + a1 * r0 * im
- d(r2)/dt = (-kcr) * r2 + d1 * r1x2 - a1 * r2 * im + d1 * r23 - a2 * r2 * im + d2 * r24 - d2 * r2 + a2 * r0 * im
- d(r3)/dt = (-kcr) * r3 + d2 * r3x4 - a1 * r3 * im + d1 * r13 - a2 * r3 * im + d2 * r23 - d1 * r3 + a1 * r0 * im
- d(r4)/dt = (-kcr) * r4 + d1 * r3x4 - a1 * r4 * im + d1 * r14 - a2 * r4 * im + d2 * r24 - d2 * r4 + a2 * r0 * im
- d(r1x2)/dt = (-d2) * r1x2 + kcr * r1 - a2 * r1x2 * id + d2 * r1x24d - a2 * r1x2 * im + d2 * r1x24 - a1 * r1x2 * im + d1 * r1x23 - d1 * r1x2 + kcr * r2 - kend * r1x2
- d(r14)/dt = d2 * r14 + a2 * r1 * im - kcr * r14 + d2 * r1x24 - kcr * r14 + d1 * r13x4 - d1 * r14 + a1 * r4 * im
- d(r13)/dt = (-d1) * r13 + a1 * r1 * im - kcr * r13 + d2 * r1x23 - kcr * r13 + d2 * r13x4 - d1 * r13 + a1 * r3 * im
- d(r23)/dt = (-d1) * r23 + a1 * r2 * im - kcr * r23 + d1 * r1x23 - kcr * r23 + d2 * r23x4 - d2 * r23 + a2 * r3 * im
- d(r24)/dt = (-d2) * r24 + a2 * r2 * im - kcr * r24 + d1 * r1x24 - kcr * r24 + d1 * r23x4 - d2 * r24 + a2 * r4 * im
- d(r3x4)/dt = (-d2) * r3x4 + kcr * r3 - a1 * r3x4 * im + d1 * r13x4 - a2 * r3x4 * id + d2 * r2d3x4 - a2 * r3x4 * im + d2 * r23x4 - d1 * r3x4 + kcr * r4 - kend * r1x2
- d(r1x23)/dt = (-d1) * r1x23 + a1 * r1x2 * im - a2 * r1x23 * im + d2 * r1x234 - d1 * r1x23 + kcr * r23 - d2 * r1x23 + kcr * r13 - kend * r1x23 - d1 * r1x23 + a1 * r1x2 * im - a2 * r1x23 * im + d2 * r1x234 - d1 * r1x23 + kcr * r23 - d2 * r1x23 + kcr * r13 - kend * r1x23
- d(r1x24)/dt = (-d2) * r1x24 + a2 * r1x2 * im - a1 * r1x24 * im + d1 * r1x234 - k4 * r1x24 * im + k8 * r1x24d - d1 * r1x24 + kcr * r24 - d2 * r1x24 + kcr * r14 - kend * r1x24
- d(r13x4)/dt = (-d1) * r13x4 + a1 * r3x4 * im - a2 * r13x4 * im + d2 * r123x4 - d2 * r13x4 + kcr * r13 - d1 * r13x4 + kcr * r14 - kend * r13x4
- d(r23x4)/dt = (-d2) * r23x4 + a2 * r3x4 * im - a1 * r23x4 * im + d1 * r123x4 - k4 * r23x4 * im + k8 * r2d3x4 - d2 * r23x4 + kcr * r23 - d1 * r23x4 + kcr * r24 - kend * r23x4
- d(r1x24d)/dt = (-d2) * r1x24d + a2 * r1x2 * id - k8 * r1x24d + k4 * r1x24 * im - kend * r1x24d
- d(r2d3x4)/dt = (-d2) * r2d3x4 + a2 * r3x4 * id + k8 * r2d3x4 + k4 * r23x4 + k4 * r23x4 * im - kend * r2d3x4
- d(r1x234)/dt = (-d2) * r1x234 + a2 * r1x23 * im - d1 * r1x234 + a1 * r1x24 * im - kend * r1x234
- d(r123x4)/dt = (-d2) * r123x4 + a2 * r13x4 * im - d1 * r123x4 + a1 * r23x4 * im - kend * r123x4
- d(r0cyt)/dt = (-kexo) * r0cyt + kend * (r1x2 + r3x4 + r1x23 + r1x24 + r13x4 + r23x4 + r1x24d + r2d3x4 + r1x234 + r123x4 + r1x2h + r1x2h3 + r1x2h4 + r1x2h4d + r1x2h34 + r1h3x4 + r2h3x4 + r1h23x4 + r12h3x4 + r2hd3x4)
- d(iend)/dt = (-kexo) * iend + kend * (r1x2h + r1x2h3 + r1x2h4 + r1x2h4d + r1x2h34 + r1h3x4 + r2h3x4 + r1h23x4 + r12h3x4 + r2hd3x4)
- d(r1x2h)/dt = (-kend) * r1x2h - a1 * r1x2h * im + d1 * r1x2h3 - d1 * r1x2h + kcr * r2h - d2 * r1x2h + kcr * r1h - a2 * r1x2h * id + d2 * r1x2h4d - a2 * r1x2h * im + d2 * r1x2h4
- d(r1h)/dt = (-d1) * r1h - a2 * r1h * im + d2 * r1h4 - a1 * r1h * im + d1 * r1h3 - kcr * r1h + d2 * r1x2h
- d(r2h)/dt = (-d2) * r2h - a2 * r2h * im + d2 * r2h4 - a1 * r2h * im + d1 * r2h3 - kcr * r2h + d1 * r1x2h
- d(r1x2h3)/dt = (-kend) * r1x2h3 - a2 * r1x2h3 * im + d2 * r1x2h34 - d1 * r1x2h3 + kcr * r2h3 - d2 * r1x2h3 + kcr * r1h3 - d1 * r1x2h3 + a1 * r1x2h * im
- d(r1x2h4)/dt = (-d2) * r2h - a2 * r2h * im + d2 * r2h4 - a1 * r2h * im + d1 * r2h3 - kcr * r2h + d1 * r1x2h
- d(r1x2h4d)/dt = (-kend) * r1x2h4d - d2 * r1x2h4d + a2 * r1x2h * id - k8 * r1x2h4d + k4 * r1x2h4 * im
- d(r1x2h34)/dt = (-kend) * r1x2h34 - d2 * r1x2h34 + a2 * r1x2h3 * im - d1 * r1x2h34 + a1 * r1x2h4 * im
- d(r1h4)/dt = (-d1) * r1h4 - kcr * r1h4 + d1 * r1h3x4 - d2 * r1h4 + a2 * r1h * im - kcr * r1h4 + d2 * r1x2h4
- d(r2h4)/dt = (-d2) * r2h4 - kcr * r2h4 + d1 * r2h3x4 - d2 * r2h4 + a2 * r2h * im - kcr * r2h4 + d1 * r1x2h4
- d(r2h3)/dt = (-d2) * r2h3 - kcr * r2h3 + d2 * r2h3x4 - d1 * r2h3 + a1 * r2h * im - kcr * r2h3 + d1 * r1x2h3
- d(r1h3)/dt = (-d1) * r1h3 - kcr * r1h3 + d2 * r1h3x4 - d1 * r1h3 + a1 * r1h * im - kcr * r1h3 + d2 * r1x2h3
- d(r1h3x4)/dt = (-kend) * r1h3x4 - d1 * r1h3x4 - d1 * r1h3x4 + kcr * r1h4 - a2 * r1h3x4 * im + d2 * r1h23x4 - d2 * r1h3x4 + kcr * r1h3
- d(r2h3x4)/dt = (-kend) * r2hd3x4 - 2 * d1 * r2hd3x4 + kcr * r2h3 - k4 * r2hd3x4 * im + k8 * r2hd3x4 - a1 * r2hd3x4 * im + d1 * r12h3x4 - d1 * r2hd3x4 + kcr * r2h4
- d(r1h23x4)/dt = (-kend) * r1h23x4 - d1 * r1h23x4 - d2 * r1h23x4 + a2 * r1h3x4 * im
- d(r12h3x4)/dt = (-kend) * r12h3x4 - d2 * r12h3x4 - d1 * r12h3x4 + a1 * r2h3x4 * im
- d(r2hd3x4)/dt = (-kend) * r2hd3x4 - d2 * r2hd3x4 - k8 * r2hd3x4 + k4 * r2h3x4 * im
- d(itot)/dt = iend + r1 + r2 + r3 + r4 + 2 * (r13 + r14 + r23 + r24) + r1x2 + r3x4 + 2 * (r1x23 + r1x24 + r13x4 + r23x4) + 3 * (r1x234 + r123x4 + r2d3x4 + r1x24d)
- d(ihottot)/dt = iend + r1x2h + r1h + r2h + r1x2h3 + r1x2h4 + r1x2h34 + r1h4 + r2h4 + r2h3 + r1h3 + r1h3x4 + r2h3x4 + r1h23x4 + r12h3x4 + r1x2h4d + r2hd3x4

Parameters
a1 = 490000; a2 = 27900; d1 = 0.0031; d2 = 0.01; kend (Endocytosis rate) = 12.1; kexo (Exocytosis rate) = 8.3; kcr (crosslinking constant) = 0.33; KD (dissociation constant) = 7; k8 = 0; k4 = 0